Organism: Homo sapiens
Category: Drug Action

Compounds and other labels in the diagram:
Lubiprostone

Pathway: Lubiprostone Drug Metabolism Action Pathway (PW145140)